Organism: Drosophila melanogaster
Assembly: Homodimer

Components:
1. spz processed chain (Protein spaetzle, UniProt P48607-PRO_0000022407), 2 copies

PDB structures: 3e07
Evidence: physical interaction evidence used in manual assertion (ECO:0000353); intact:EBI-6379244
References: PMID 25060580, PMID 9533958, PMID 18790733

Complex: Spaetzle complex
Complex Portal accession: CPX-3140

The activated form, spaetzle C-106, acts as a ligand for the Toll receptor and involved in development and innate immunity. Binding to Toll activates the Toll signaling pathway and induces expression of the antifungal peptide drosomycin (P41964) in the hemolymph (esp. during gram-positive bacteria or fungal infection). Component of the extracellular signaling pathway that establishes dorsal-ventral polarity in the embryo.

Properties: The spaetzle-C106 homodimer forms upon proteolytic cleavage of the inactive Spaetzle precursor and is internally linked by a cysteine disulfide bridge.

Gene Ontology: transmembrane signaling receptor activity (GO:0004888); Toll signaling pathway (GO:0008063); antimicrobial humoral response (GO:0019730); innate immune response (GO:0045087); dorsal/ventral axis specification (GO:0009950); antifungal humoral response (GO:0019732)